A lipid-related gene of Arabidopsis thaliana (LIPID MAPS Proteome Database).

EC Number: 2.3.3.16
Summary: Encodes a peroxisomal citrate synthase that is expressed throughout seedling and shoot development.
Catalytic Activity: Acetyl-CoA + H(2)O + oxaloacetate = citrate + CoA. {ECO:0000255 PROSITE-ProRule:PRU10117}.
Function: Peroxisomal citrate synthase required for the fatty acid respiration in seedlings, citrate being exported from peroxisomes into mitochondria during respiration of triacylglycerol (TAG). Indeed, complete respiration requires the transfer of carbon in the form of citrate from the peroxisome to the mitochondria. {ECO:0000269 PubMed:15923350}.
Pathway: Carbohydrate metabolism; tricarboxylic acid cycle; isocitrate from oxaloacetate: step 1/2.
Similarity: Belongs to the citrate synthase family. {ECO:0000305}.
Subcellular Location: Peroxisome {ECO:0000269 PubMed:15923350}.
Tissue Specificity: Widely expressed. Expressed throughout the shoot. Expressed in flower, silique, stem, cauline leaf, young leaf, mature leaf and senescent leaf. {ECO:0000269 PubMed:15923350}.
KEGG pathways: 2-Oxocarboxylic acid metabolism; Biosynthesis of amino acids; Carbon metabolism; Citrate cycle (TCA cycle)
GO function: citrate (Si)-synthase activity (IGI)
GO process: cellular carbohydrate metabolic process (IEA); fatty acid beta-oxidation (IGI); tricarboxylic acid cycle (IEA)
GO component: peroxisome (IDA); plasmodesma (IDA)
Domains: Citrate synthase active site; Citrate synthase, bacterial-type; Citrate synthase-like; Citrate synthase-like, core; Citrate synthase-like, large alpha subdomain; Citrate synthase-like, small alpha subdomain

The entry described above is CSY2, citrate synthase 2 (Arabidopsis thaliana).